Rifamycin biosynthetic gene cluster (DoBISCUIT) (part 4 of 4)

Organism: Amycolatopsis mediterranei; strain S699

- Rifam_00530 (AF040570 96037-94826, -): C-25 O-acetyltransferase. 3.4 other modification; EC 2.3.1.-
  note: ORF20
  PMID 16079331: Identification of tailoring genes involved in the modification of the polyketide backbone of rifamycin B by Amycolatopsis mediterranei S699. (Microbiology. , 2005) PMID 15791687: A homologue of the Mycobacterium tuberculosis PapA5 protein, rif-orf20, is an acetyltransferase involved in the biosynthesis of antitubercular drug rifamycin B by Amycolatopsis mediterranei S699. (Chembiochem. , 2005) Curator's comment: [PMID: 16079331](2005) PKS後修飾に関するgenesの報告。 --- [PMID: 15791687](2005) abstract Rif-Orf20はM. tuberculosis PapA5 proteinのhomologueで、DMDARSV→DMRSVのacetylationを担うことがわかっている。 DMDARSV: 27-O-demethyl-25-O-desacetylrifamycin SV DMRSV: 27-O-demethylrifamycin SV
- rifR (Rifam_00540, AF040570 96813-96034, -): type II thioesterase. type II thioesterase; 1.4 Other
  note: putative thioesterase; similar to the thioesterase of Streptomyces fradiae (strain T59235)
  PMID 9512878: Biosynthesis of the ansamycin antibiotic rifamycin: deductions from the molecular analysis of the rif biosynthetic gene cluster of Amycolatopsis mediterranei S699. (Chem Biol. , 1998) PMID 10908112: Thioesterases and the premature termination of polyketide chain elongation in rifamycin B biosynthesis by Amycolatopsis mediterranei S699. (J Antibiot (Tokyo). , 2000) PMID 19103602: Structure and functional analysis of RifR, the type II thioesterase from the rifamycin biosynthetic pathway. (J Biol Chem. , 2009) Curator's comment: [PMID: 9512878](1998) ansamycin系抗生物質rifamycinの生合成gene clusterの報告。 Orf12(252aa): thioesterase -- [PMID: 10908112](2000) rifamycin PKSが容易に未熟なpolyketide鎖中間体を放出することについて検討。 RifR thioesterase 2はこれに関与しない。未熟な中間体の放出はRif PKS自身の特性である。 正常なunitで伸長しているけど未熟なまま放出される場合の話。 -- [PMID: 19103602](2009) orf12=rifR RifRは、acyl-CoAsよりもacyl carrier domainのphosphopantetheinyl armからのacyl unitsを加水分解する(Steady-state kinetics)。 helical lidの運動が、RifR active siteへの基質のアクセスを調節する(立体構造解析)。 RifRがCoA基質よりACP基質への反応を好むことは、type II thioesteraseがcarrier domainsから異常unitsを除くようなhousekeeping functionsをすると考えられていることに一致する。
- Rifam_00550 (AF040570 98101-96833, -): putative cytochrome P450. 5.1 general function
  note: ORF13
  PMID 9512878: Biosynthesis of the ansamycin antibiotic rifamycin: deductions from the molecular analysis of the rif biosynthetic gene cluster of Amycolatopsis mediterranei S699. (Chem Biol. , 1998) PMID 16079331: Identification of tailoring genes involved in the modification of the polyketide backbone of rifamycin B by Amycolatopsis mediterranei S699. (Microbiology. , 2005) Curator's comment: [PMID: 9512878](1998) ansamycin系抗生物質rifamycinの生合成gene clusterの報告。 Orf13(500aa): cytochrom P450 monooxygenase --- [PMID: 16079331](2005) cytochrome P450候補ORF4つの不活化mutantを作成し、表現型を解析。 orf13のmutantはrifamycin B産生に影響しなかった Related Reference ACC O52561 NITE Rifam_00410 PmId PMID 16079331: Identification of tailoring genes involved in the modification of the polyketide backbone of rifamycin B by Amycolatopsis mediterranei S699. (Microbiology. , 2005) Curator's comment: 3rd, id67%, 1e-168 Amycolatopsis mediterranei_(ORF5) [Rifam_00410]cytochrome P450 cytochrome P450候補ORF4つ(ORF4, 5, 13, 16)のinactivation mutantを作成し、表現型を解析。 orf5 mutantはrifamycin B産生が抑制され、中間体であるrifamycin Wが蓄積した。また、cytochrome P450 monooxygenases inhibitorであるancymidolで処理したwild株の二次代謝産物をTLC, HPLC and ESI-MS analysesで解析し、やはりrifamycin Wを蓄積していることを確認。 よってRif-Orf5はrifamycin Wからの変換を担うcytochrome P450である。 この結果をふまえ、Orf5はrifamycin WのC12-C29二重結合を酸化的切断し、ketal構造を形成するための再構築反応を導くと提唱。
- Rifam_00560 (AF040570 98368-99186, +): C-27 O-methyltransferase. 3.2 modification methylation; EC 2.1.1.-
  note: ORF14
  PMID 9512878: Biosynthesis of the ansamycin antibiotic rifamycin: deductions from the molecular analysis of the rif biosynthetic gene cluster of Amycolatopsis mediterranei S699. (Chem Biol. , 1998) PMID 12623077: Isolation and characterization of 27-O-demethylrifamycin SV methyltransferase provides new insights into the post-PKS modification steps during the biosynthesis of the antitubercular drug rifamycin B by Amycolatopsis mediterranei S699. (Arch Biochem Biophys. , 2003) Curator's comment: [PMID: 9512878](1998) ansamycin系抗生物質rifamycinの生合成gene clusterの報告。 Orf14(272aa): methyltransferase orf14はerythromycin合成においてmycarosyl部分の3-OH基のmethylationを触媒するEryGにid34%であることから、rifamycin B合成においてOrf14がrifamycin WのC-27でのO-methylationを担うと提唱。 --- [PMID: 12623077](2003) abstract 同じ著者らの続報。 27-O-demethylrifamycin SV methyltransferase 27-O-demethylrifamycin SV → rifamycin SV
- Rifam_00570 (AF040570 99201-99893, +): putative transketolase(fragment). 3.4 other modification
  note: ORF15A
  PMID 9512878: Biosynthesis of the ansamycin antibiotic rifamycin: deductions from the molecular analysis of the rif biosynthetic gene cluster of Amycolatopsis mediterranei S699. (Chem Biol. , 1998) Curator's comment: ansamycin系抗生物質rifamycinの生合成gene clusterの報告。 Orf15(590aa): transketolase この論文ではorf15というひとつのORFとして述べられている。 Orf15は異なる生物のtransketolasesに良く似ている。 -- kanosamine合成経路についての論文[PMID: 12207505]では、aminoF6P→iminoE4Pへの触媒をOrf15が担うかもしれないと言っている。 Related Reference ACC D8HZB6 PmId PMID 20567260: Complete genome sequence of the rifamycin SV-producing Amycolatopsis mediterranei U32 revealed its genetic characteristics in phylogeny and metabolism. (Cell Res. , 2010) PMID 21986914: Two genes, rif15 and rif16, of the rifamycin biosynthetic gene cluster in Amycolatopsis mediterranei likely encode a transketolase and a P450 monooxygenase, respectively, both essential for the conversion of rifamycin SV into B. (Acta Biochim Biophys Sin (Shanghai). , 2011) Curator's comment: blast search Rifam_00570: 100%, 9e-132 Amycolatopsis mediterranei (strain U-32)_AMED_0651 Transketolase N-terminal subunit --- [PMID:20567260](2010) rifamycin SV → rifamycin Bへの変換にはCYP450が必須。 rifamycin SV産生株U32では、CYP450をコードするAMED_0653にR84Wのmissense変異あり。 この反応はtransketolases AMED_0651 and AMED_0652が一緒に触媒するかもしれない。 --- [PMID:21986914](2011) 同じ著者らの続報。 中間体 rifamycin SV → 最終産物 rifamycin Bへの変換には、これまでにわかっているCYP450(rif16がコード)の他に、putative transketolase(rif15がコード)も必須であることを遺伝学的に証明。 A. mediterranei U32のrif cluster null mutantにおけるrif15 
- Rifam_00580 (AF040570 99890-100801, +): putative transketolase(fragment). 3.4 other modification
  note: ORF15B
  PMID 9512878: Biosynthesis of the ansamycin antibiotic rifamycin: deductions from the molecular analysis of the rif biosynthetic gene cluster of Amycolatopsis mediterranei S699. (Chem Biol. , 1998) Curator's comment: ansamycin系抗生物質rifamycinの生合成gene clusterの報告。 Orf15(590aa): transketolase この論文ではorf15というひとつのORFとして述べられている。 Orf15は異なる生物のtransketolasesに良く似ている。 -- kanosamine合成経路についての論文[PMID: 12207505]では、aminoF6P→iminoE4Pへの触媒をOrf15が担うかもしれないと言っている。 Related Reference ACC D8HZB7 PmId PMID 20567260: Complete genome sequence of the rifamycin SV-producing Amycolatopsis mediterranei U32 revealed its genetic characteristics in phylogeny and metabolism. (Cell Res. , 2010) PMID 21986914: Two genes, rif15 and rif16, of the rifamycin biosynthetic gene cluster in Amycolatopsis mediterranei likely encode a transketolase and a P450 monooxygenase, respectively, both essential for the conversion of rifamycin SV into B. (Acta Biochim Biophys Sin (Shanghai). , 2011) Curator's comment: blast search Rifam_00580: 99.67%, 7e-175 Amycolatopsis mediterranei (strain U-32)_AMED_0652 Transketolase C-terminal subunit --- [PMID:20567260](2010) rifamycin SV → rifamycin Bへの変換にはCYP450が必須。 rifamycin SV産生株U32では、CYP450をコードするAMED_0653にR84Wのmissense変異あり。 この反応はtransketolases AMED_0651 and AMED_0652が一緒に触媒するかもしれない。 --- [PMID:21986914](2011) 同じ著者らの続報。 中間体 rifamycin SV → 最終産物 rifamycin Bへの変換には、これまでにわかっているCYP450(rif16がコード)の他に、putative transketolase(rif15がコード)も必須であることを遺伝学的に証明。 A. mediterranei U32のrif cluster null mutantにおけるrif1
- Rifam_00590 (AF040570 102231-101062, -): putative cytochrome P450. 3.3 modification reduction
  note: ORF16
  PMID 9512878: Biosynthesis of the ansamycin antibiotic rifamycin: deductions from the molecular analysis of the rif biosynthetic gene cluster of Amycolatopsis mediterranei S699. (Chem Biol. , 1998) PMID 16079331: Identification of tailoring genes involved in the modification of the polyketide backbone of rifamycin B by Amycolatopsis mediterranei S699. (Microbiology. , 2005) Curator's comment: [PMID: 9512878](1998) ansamycin系抗生物質rifamycinの生合成gene clusterの報告。 Orf16(351aa): cytochrom P450 monooxygenase --- [PMID: 16079331](2005) cytochrome P450候補ORF4つのinactivation mutantを作成し、表現型を解析。 orf16 mutantはrifamycins SV and Bの混合物を産生するので、orf16はglycolate side chainのformation and/or attachmentにある程度は関連するのかもしれない。 rifamycins SV and Bの違いは、ナフタレン環部分のhydroxyl基でのglycolate置換。 Related Reference ACC A6YRR3 PmId PMID 19376895: Characterization of P450 FcpC, the enzyme responsible for bioconversion of diosgenone to isonuatigenone in Streptomyces virginiae IBL-14. (Appl Environ Microbiol. , 2009) Curator's comment: 13th, id50%, 2e-89 Streptomyces virginiae Cytochrome P450 monooxygenase 105 cytochrome P450 monooxygenase, FcpCを同定した文献。 FcpCがdiosgenoneのC-25のhydroxylationを担い、isonuatigenoneに変換する機能を持つことがin vitroで示されている。 この論文で同定されたfcpC(1191nt) and fcpD(243nt)遺伝子配列のGenBank accession numberはEF646279であると記載あり。 よってこのentry=FcpCで合っている。 ACC D8HZB8 PmId PMID 20567260: Complete genome sequence of the rifamycin SV-producing Amycolatopsis mediterranei U32 revealed its genetic characteristics in phylogeny and metabolism. (Cell
- rifJ (Rifam_00600, AF040570 102476-102967, +): putative aminodehydroquinate dehydratase. AHBA; 2.2 modification addition of starter unit
  note: RifJ
  PMID 9512878: Biosynthesis of the ansamycin antibiotic rifamycin: deductions from the molecular analysis of the rif biosynthetic gene cluster of Amycolatopsis mediterranei S699. (Chem Biol. , 1998) PMID 11278540: Mutational analysis and reconstituted expression of the biosynthetic genes involved in the formation of 3-amino-5-hydroxybenzoic acid, the starter unit of rifamycin biosynthesis in amycolatopsis Mediterranei S699. (J Biol Chem. , 2001) Curator's comment: [PMID: 9512878](1998) ansamycin系抗生物質rifamycinの生合成gene clusterの報告。 RifJ(163aa): aminodehydroquinate dehydratase RifJは、rifamycin PKSのstarter unitであるAHBAの合成過程で、aDHQ→aDHSを触媒すると考えられている。 aDHQ: 5-deoxy-5-amino-3-dehydroquinate aDHS: 5-deoxy-5-amino-3-dehydroshikimate --- [PMID: 11278540](2001) rifamycinと関連ansamycinsのPKS starter 3-amino-5-hydroxybenzoic acid (AHBA)の生合成経路について調査。関連遺伝子の不活化、異種性発現、中間体を基質とした反応確認など。 RifJ: aminodehydroquinate dehydratase rifH, -G, and -J genesの遺伝子産物は shikimate biosynthesis pathwayに関連する酵素に似ている。rifH, G, Jの各mutantは成長に影響を与えないので、shikimate pathwayに直接関連しないことがわかる。また、mutantでもrifamycin B産生をある程度保つことから、shikimate pathwayのgeneが代替していると考えられる。 Related Reference ACC P43877 PmId PMID 8170389: Characterization of a 3-dehydroquinase gene from Actinobacillus pleuropneumoniae with homology to the eukaryotic genes qa-2 and QUTE. (Mol Microbiol. , 1994) Curator's comment: 28th, id48, 6e-31 Actinobacillus pleuropneumoniae_aroQ 3-dehydroquinate dehydratase(EC 4.2.1.10) HAMAP MF_00169 template 大腸菌aroD(classII)を相補するものとしてクローニングさ
- Rifam_00610 (AF040570 103594-104808, +): putative LuxR family transcriptional regulator. 4.1 transcriptional regulator
  note: ORF36
  PMID 16079331: Identification of tailoring genes involved in the modification of the polyketide backbone of rifamycin B by Amycolatopsis mediterranei S699. (Microbiology. , 2005) Curator's comment: [PMID: 9512878, 9497318, 11278540] UniProtに登録されているこれらの論文には、図表を含め、このORFについての記述がない。 --- [PMID: 16079331](2005) fig2のschemaなどplasmid作成に関して記述はあるが、各ORFの詳細は不明。 Family/Domain FD IPR000792 Curator's comment: [IPR000792] Transcription regulator LuxR, C-terminal (Domain)
- Rifam_00620 (AF040570 104813-105298, +): hypothetical protein. 5.4 hypothetical protein
  note: ORF37
  PMID 16079331: Identification of tailoring genes involved in the modification of the polyketide backbone of rifamycin B by Amycolatopsis mediterranei S699. (Microbiology. , 2005) Curator's comment: [PMID: 9512878, 9497318, 11278540] UniProtに登録されているこれらの論文には、図表を含め、このORFについての記述がない。 --- [PMID: 16079331](2005) fig2のschemaなどplasmid作成に関して記述はあるが、各ORFの詳細は不明。
- rpoB (Rifam_00630, AF040570 105773-109276, +): putative rifamycin-resistant DNA-directed RNA polymerase subunit beta. 4.4 resistance; EC 2.7.7.6
  note: DNA-dependent RNA polymerase beta-subunit
  PMID 9512878: Biosynthesis of the ansamycin antibiotic rifamycin: deductions from the molecular analysis of the rif biosynthetic gene cluster of Amycolatopsis mediterranei S699. (Chem Biol. , 1998) PMID 16079331: Identification of tailoring genes involved in the modification of the polyketide backbone of rifamycin B by Amycolatopsis mediterranei S699. (Microbiology. , 2005) Curator's comment: [PMID: 9512878](1998) 未発表知見を引用したコメントのみ。 自身の抗生物質に対する抵抗性メカニズムのうち、target siteや二次代謝産物の修飾に関連するタイプの例としてrpoBを挙げている。 --- [PMID: 16079331](2005) fig2のschemaなどplasmid作成に関して記述はあるが、各ORFの詳細は不明。 Related Reference ACC P0A680 PmId PMID 8031050: The rpoB gene of Mycobacterium tuberculosis. (Antimicrob Agents Chemother. , 1994) PMID 21704562: Rifamycin inhibition of WT and Rif-resistant Mycobacterium tuberculosis and Escherichia coli RNA polymerases in vitro. (Tuberculosis (Edinb). , 2011) Curator's comment: 51st, 82%, 0.0 Mycobacterium tuberculosis_rpoB DNA-directed RNA polymerase subunit beta(EC 2.7.7.6) rifamycin SVから合成されたrifampicinは抗結核薬として使用されているが、耐性菌の出現が早いことが問題点である。耐性はRNA polymeraseの突然変異による。 --- [PMID:8031050](1994) RNA polymeraseのbeta subunitをコードするrpoBC部分の分離。 E.coli rpoBC operonに似た構成。 M. tuberculosis H37Rvのrifampin感受性株からクローニングしたrpoBを、rifampin抵抗性のあるM. smegmatis LR223株に導入するとrifampin感受性になった。 また、456番目の残基をserine(TCG)→leucine(TTG)に変更したM. tuberculosis rpoBを、rifampinに感受性のあるM. smegmatis LR222株に導入するとrifampin抵抗性を示した。 --- [PMID:21704562](2011) M. tuberculosis Rifamycin抵抗性臨床株はbeta-Asp435, beta-His445, and beta-S
- rpoC (Rifam_00640, AF040570 109375-109528, +): putative DNA-directed RNA polymerase subunit beta'(fragment). 5.1 general function

PKS Type: TypeI modular
Starter Unit: 3-amino-5-hydroxybenzoic acid (AHBA)
Chain Length: 11
Sugar Unit: none
Classification: Ansamycin
Activity: Antibacterial
Composition: SV: C37H47NO12, Rifamycin

References
3-Amino-5-hydroxybenzoic acid synthase, the terminal enzyme in the formation of the precursor of mC7N units in rifamycin and related antibiotics. Kim CG, Yu TW, Fryhle CB, Handa S, Floss HG. J Biol Chem. 273 (1998) 6030-40, PMID 9497318
Biosynthesis of the ansamycin antibiotic rifamycin: deductions from the molecular analysis of the rif biosynthetic gene cluster of Amycolatopsis mediterranei S699. August PR, Tang L, Yoon YJ, Ning S, Muller R, Yu TW, Taylor M, Hoffmann D, Kim CG, Zhang X, Hutchinson CR, Floss HG. Chem Biol. 5 (1998) 69-79, PMID 9512878
Direct evidence that the rifamycin polyketide synthase assembles polyketide chains processively. Yu TW, Shen Y, Doi-Katayama Y, Tang L, Park C, Moore BS, Richard Hutchinson C, Floss HG. Proc Natl Acad Sci U S A. 96 (1999) 9051-6, PMID 10430893
Crystal structure of 3-amino-5-hydroxybenzoic acid (AHBA) synthase. Eads JC, Beeby M, Scapin G, Yu TW, Floss HG. Biochemistry. 38 (1999) 9840-9, PMID 10433690
Thioesterases and the premature termination of polyketide chain elongation in rifamycin B biosynthesis by Amycolatopsis mediterranei S699. Doi-Katayama Y, Yoon YJ, Choi CY, Yu TW, Floss HG, Hutchinson CR. J Antibiot (Tokyo). 53 (2000) 484-95, PMID 10908112
Mutational analysis and reconstituted expression of the biosynthetic genes involved in the formation of 3-amino-5-hydroxybenzoic acid, the starter unit of rifamycin biosynthesis in amycolatopsis Mediterranei S699. Yu TW, Muller R, Muller M, Zhang X, Draeger G, Kim CG, Leistner E, Floss HG. J Biol Chem. 276 (2001) 12546-55, PMID 11278540
The loading module of rifamycin synthetase is an adenylation-thiolation didomain with substrate tolerance for substituted benzoates. Admiraal SJ, Walsh CT, Khosla C. Biochemistry. 40 (2001) 6116-23, PMID 11352749
Biosynthesis of 1-deoxy-1-imino-D-erythrose 4-phosphate: a defining metabolite in the aminoshikimate pathway. Guo J, Frost JW. J Am Chem Soc. 124 (2002) 528-9, PMID 11804477
Expression and purification of the rifamycin amide synthase, RifF, an enzyme homologous to the prokaryotic arylamine N-acetyltransferases. Pompeo F, Mushtaq A, Sim E. Protein Expr Purif. 24 (2002) 138-51, PMID 11812235
The loading and initial elongation modules of rifamycin synthetase collaborate to produce mixed aryl ketide products. Admiraal SJ, Khosla C, Walsh CT. Biochemistry. 41 (2002) 5313-24, PMID 11955082
Kanosamine biosynthesis: a likely source of the aminoshikimate pathway's nitrogen atom. Guo J, Frost JW. J Am Chem Soc. 124 (2002) 10642-3, PMID 12207504
Characterization of the early stage aminoshikimate pathway in the formation of 3-amino-5-hydroxybenzoic acid: the RifN protein specifically converts kanosamine into kanosamine 6-phosphate. Arakawa K, Muller R, Mahmud T, Yu TW, Floss HG. J Am Chem Soc. 124 (2002) 10644-5, PMID 12207505
Isolation and characterization of 27-O-demethylrifamycin SV methyltransferase provides new insights into the post-PKS modification steps during the biosynthesis of the antitubercular drug rifamycin B by Amycolatopsis mediterranei S699. Xu J, Mahmud T, Floss HG. Arch Biochem Biophys. 411 (2003) 277-88, PMID 12623077
A homologue of the Mycobacterium tuberculosis PapA5 protein, rif-orf20, is an acetyltransferase involved in the biosynthesis of antitubercular drug rifamycin B by Amycolatopsis mediterranei S699. Xiong Y, Wu X, Mahmud T. Chembiochem. 6 (2005) 834-7, PMID 15791687
Identification of tailoring genes involved in the modification of the polyketide backbone of rifamycin B by Amycolatopsis mediterranei S699. Xu J, Wan E, Kim CJ, Floss HG, Mahmud T. Microbiology. 151 (2005) 2515-28, PMID 16079331
RifP; a membrane protein involved in rifamycin export in Amycolatopsis mediterranei. Absalon AE, Fernandez FJ, Olivares PX, Barrios-Gonzalez J, Campos C, Mejia A. Biotechnol Lett. 29 (2007) 951-8, PMID 17351715
Structure and functional analysis of RifR, the type II thioesterase from the rifamycin biosynthetic pathway. Claxton HB, Akey DL, Silver MK, Admiraal SJ, Smith JL. J Biol Chem. 284 (2009) 5021-9, PMID 19103602
The biosynthesis of 3-amino-5-hydroxybenzoic acid (AHBA), the precursor of mC7N units in ansamycin and mitomycin antibiotics: a review. Floss HG, Yu TW, Arakawa K. J Antibiot (Tokyo). 64 (2011) 35-44, PMID 21081954
Stereochemistry of reductions catalyzed by methyl-epimerizing ketoreductase domains of polyketide synthases. You YO, Khosla C, Cane DE. J Am Chem Soc. 135 (2013) 7406-9, PMID 23659177
Coupled methyl group epimerization and reduction by polyketide synthase ketoreductase domains. Ketoreductase-catalyzed equilibrium isotope exchange. Garg A, Khosla C, Cane DE. J Am Chem Soc. 135 (2013) 16324-7, PMID 24161343
Structure and stereospecificity of the dehydratase domain from the terminal module of the rifamycin polyketide synthase. Gay D, You YO, Keatinge-Clay A, Cane DE. Biochemistry. 52 (2013) 8916-28, PMID 24274103
Modification of rifamycin polyketide backbone leads to improved drug activity against rifampicin-resistant Mycobacterium tuberculosis. Nigam A, Almabruk KH, Saxena A, Yang J, Mukherjee U, Kaur H, Kohli P, Kumari R, Singh P, Zakharov LN, Singh Y, Mahmud T, Lal R. J Biol Chem. 289 (2014) 21142-52, PMID 24923585
Substrate structure-activity relationships guide rational engineering of modular polyketide synthase ketoreductases. Bailey CB, Pasman ME, Keatinge-Clay AT. Chem Commun (Camb). 52 (2016) 792-5, PMID 26568113
Protein-Protein Interactions, Not Substrate Recognition, Dominate the Turnover of Chimeric Assembly Line Polyketide Synthases. Klaus M, Ostrowski MP, Austerjost J, Robbins T, Lowry B, Cane DE, Khosla C. J Biol Chem. 291 (2016) 16404-15, PMID 27246853